Possible Homo sapiens genes, matched automatically to the figure's text: NF1, CLDN11, TJP2, GJB2

Caption: Increased MAPK/NO/Notch signaling may mediate myelin decompaction (gray-dotted arrows and insets), by downregulation of TJ/GJ proteins involved in myelin compaction such as Claudin 11 (Cldn11), ZO-2 (Tjp2), and Connexin 26 (Gjb2) in pNf1 mutants.(A) Decreased Nf1 (blue) results in increased RAS-GTP in mature oligodendrocytes, leading to hyperactive MAPK signaling (RTK →RAS →pMEK →pERK). Production of NO increases in response to hyperactive MAPK pathway (NOS, dashed arrow). Subsequently, NO promotes directly or indirectly (dotted line) Notch cleavage and translocation of NICD to the nucleus, where it regulates gene expression. Furthermore, diffusion of NO from Nf1 mutant oligodendrocytes (white arrows) might affect nearby oligodendrocytes increasing the number of decompacted fibers (bottom). Either pharmacological treatment alone (MEKi, L-NAME or GSI) rescues decompaction (purple lines).(B) Absent Nf1 (red) results in accumulation of RAS-GTP and stronger induction (thick arrows) of MAPK signaling and NO production. It is possible that long-lasting transcriptional and/or post-transcriptional changes (dotted lines with question marks) in molecules controlling NO levels (for example NOS1-2) might contribute to increases in NO. Subsequently, NO promotes Notch activation and regulation of myelin genes. Combination of inhibitors (MEKi and L-NAME, purple fused lines) rescues decompaction, while single agent treatments (for example GSI, fading purple arrow) improves severity but does not rescue decompaction. Note that genetic inactivation of Notch () combined with MEKi or L-NAME, also rescues compaction in this setting.
Paper: Oligodendrocyte Nf1 Controls Aberrant Notch Activation and Regulates Myelin Structure and Behavior. Alejandro López-Juárez, et al. Cell Rep. 2017 Apr 18;19(3):545-557. PMC5828008, F6
Pathway figure: Oligodendrocyte Nf1 Controls Aberrant Notch Activation and Regulates Myelin Structure and Behavior
